Organism: Pseudomonas aeruginosa PAO1
Location: Periplasm
General function: Involved in phosphate ion binding
Specific function: Part of the ABC transporter complex pstSACB involved in phosphate import

Metabolites:
Adenosine triphosphate; ADP; Hydrogen ion; Phosphate; Water

Gene Ontology:
Function: anion transmembrane transporter activity; inorganic anion transmembrane transporter activity; inorganic phosphate transmembrane transporter activity; ion transmembrane transporter activity; phosphate transmembrane transporter activity; substrate-specific transmembrane transporter activity; transmembrane transporter activity; transporter activity
Process: anion transport; establishment of localization; inorganic anion transport; ion transport; phosphate transport; transport

Protein: Phosphate-binding protein pstS (pstS, PA5369); also called PBP